phenylacetyl-CoA:acceptor oxidoreductase
KEGG ortholog K18361
Symbol: padB
EC: 1.17.5.1, 3.1.2.25

Reactions catalysed
* Phenylacetyl-CoA + H2O + 2 Quinone <=> Phenylglyoxylyl-CoA + 2 Hydroquinone (R07222)
* Phenylglyoxylyl-CoA + H2O <=> alpha-Oxo-benzeneacetic acid + CoA (R07294)

Pathways
* Phenylalanine metabolism (map00360)
* Metabolic pathways (map01100)

Functional classification
* Enzymes > 1. Oxidoreductases > 1.17  Acting on CH or CH2 groups > 1.17.5  With a quinone or similar compound as acceptor > 1.17.5.1  phenylacetyl-CoA dehydrogenase
* Enzymes > 3. Hydrolases > 3.1  Acting on ester bonds > 3.1.2  Thioester hydrolases > 3.1.2.25  phenylacetyl-CoA hydrolase

Cross-references
* GO: 0033789 0033880

References
* Rhee SK and Fuchs G. Phenylacetyl-CoA:acceptor oxidoreductase, a membrane-bound molybdenum-iron-sulfur enzyme involved in anaerobic metabolism of phenylalanine in the denitrifying bacterium Thauera aromatica. Eur J Biochem 262:507-15 (1999) doi:10.1046/j.1432-1327.1999.00399.x
